BIT2 (SGD:S000000474)
Organism: Saccharomyces cerevisiae S288C
Type: Gene Ontology causal activity model

Annotated activities:
- BIT2 acts in TORC2 signaling [curator inference: PMID 15689497]
- BIT2 has no recorded molecular function [no data found: GO_REF:0000015]
Other statements:
- BIT2 (part of TORC2 complex) [direct assay: PMID 15689497]